benzylamphetamine
Mus musculus, Comparative Toxicogenomics Database, MeSH C015024

Benzylamphetamine results in increased expression of mRNA:
- Drd1 (PMID 29081089)

Effects on cell and tissue processes:
- benzylamphetamine results in increased conditioned place preference (PMID 29081089)
